diphenyliodonium
Homo sapiens, Comparative Toxicogenomics Database, MeSH C031291

Interactions in context:
- diphenyliodonium inhibits the reaction [Chloroquine results in increased expression of CCL2 mRNA] (PMID 15139008)
- diphenyliodonium inhibits the reaction [TNF protein results in increased expression of CCL2 protein] (PMID 16794257)
- diphenyliodonium inhibits the reaction [[CD40LG protein binds to CD40LG protein binds to CD40LG protein] promotes the reaction [[Oxygen co-treated with Oxygen deficiency] results in increased abundance of Reactive Oxygen Species]] (PMID 22295117)
- diphenyliodonium inhibits the reaction [[CD40LG protein binds to CD40LG protein binds to CD40LG protein] which results in increased abundance of Reactive Oxygen Species] (PMID 22295117)
- diphenyliodonium inhibits the reaction [CD40LG protein results in increased expression of FASLG protein] (PMID 22295117)
- diphenyliodonium inhibits the reaction [Chloroquine results in increased expression of CXCL8 mRNA] (PMID 15139008)
- diphenyliodonium inhibits the reaction [TNF protein results in increased expression of CXCL8 protein] (PMID 16794257)
- diphenyliodonium inhibits the reaction [IL1B protein results in increased abundance of Hydrogen Peroxide] (PMID 10802230)
- diphenyliodonium inhibits the reaction [Chloroquine results in increased activity of RELA protein] (PMID 15139008)
- diphenyliodonium inhibits the reaction [TNF protein results in increased abundance of Hydrogen Peroxide] (PMID 10802230)

Effects on cell and tissue processes:
- diphenyliodonium inhibits the reaction [Tetradecanoylphorbol Acetate results in increased positive regulation of superoxide anion generation], in Neutrophils, Cells, Cultured (PMID 25980585)
